MNXR191010: Fatty-acid-CoA ligase (hexadecanoate transport via vectoral Co-A coupling)

Reaction: PMF (MNXM01) [side 1] + hexadecanoate (MNXM108) [side 1] + ATP (MNXM3) [side 2] + CoA (MNXM727276) [side 2] = PMF (MNXM01) [side 2] + hexadecanoyl-CoA (MNXM1106160) [side 2] + diphosphate (MNXM11) [side 2] + AMP (MNXM728294) [side 2]
Mass and charge balanced. Transport between compartments.
Compounds:
- PMF (MNXM01; mnx:PMF), H, charge 1, SMILES [H+]
- hexadecanoate (MNXM108; chebi:7896), C16H31O2, charge -1, SMILES CCCCCCCCCCCCCCCC(=O)[O-]
- ATP (MNXM3; chebi:30616), C10H12N5O13P3, charge -4, SMILES NC1=NC=NC2=C1N=CN2[C@@H]1O[C@H](COP(=O)([O-])OP(=O)([O-])OP(=O)([O-])[O-])[C@@H](O)[C@H]1O
- CoA (MNXM727276; chebi:57287), C21H32N7O16P3S, charge -4, SMILES CC(C)(COP(=O)([O-])OP(=O)([O-])OC[C@H]1O[C@@H](N2C=NC3=C2N=CN=C3N)[C@H](O)[C@@H]1OP(=O)([O-])[O-])[C@@H](O)C(=O)NCCC(=O)NCCS
- hexadecanoyl-CoA (MNXM1106160; chebi:57379), C37H62N7O17P3S, charge -4, SMILES CCCCCCCCCCCCCCCC(=O)SCCNC(=O)CCNC(=O)[C@H](O)C(C)(C)COP(=O)([O-])OP(=O)([O-])OC[C@H]1O[C@@H](N2C=NC3=C2N=CN=C3N)[C@H](O)[C@@H]1OP(=O)([O-])[O-]
- diphosphate (MNXM11; chebi:33019), HO7P2, charge -3, SMILES [H]OP(=O)([O-])OP(=O)([O-])[O-]
- AMP (MNXM728294; chebi:456215), C10H12N5O7P, charge -2, SMILES NC1=NC=NC2=C1N=CN2[C@@H]1O[C@H](COP(=O)([O-])[O-])[C@@H](O)[C@H]1O

The same reaction in each source database:
- BiGG FACOAL160t2pp (Fatty-acid-CoA ligase (hexadecanoate transport via vectoral Co-A coupling)): AMP C10H12N5O7P [cytosol] + H+ [cytosol] + Palmitoyl-CoA (n-C16:0CoA) [cytosol] + Diphosphate [cytosol] = ATP C10H12N5O13P3 [cytosol] + Coenzyme A [cytosol] + H+ [periplasm] + Hexadecanoate (n-C16:0) [periplasm]
- Rhea 51716: hexadecanoate(out) + ATP(in) + CoA(in) + H(+)(out) = hexadecanoyl-CoA(in) + AMP(in) + diphosphate(in) + H(+)(in)
